Automatic matches of the figure's words to Homo sapiens gene names (unchecked): GRB2, SYP, PDK1, PDK2, IGFBP1

Caption: Simplified model of insulin signaling. Insulin binding to the extracellular domain of the insulin receptor elicits a conformational change, which in turn leads to receptor autophosphorylation (P) and tyrosine phosphorylation of intracellular protein substrates. Two main branching pathways are activated by insulin: (a) One is the MAPK signaling cascade, in which the Grb2/Sos pathway leads to activation of Ras signaling, affecting cell proliferation and apoptosis. In view of their mitogenic nature, these can be characterized as “growth signal” effects. (b) The other is the IRS pathway, which leads to activation of kinases dependent upon the heterodimeric (p85/p110) PI3K, such as Akt, also referred to as protein kinase B (PKB); Akt modulates enzyme activities that, besides affecting NO generation and apoptosis, control glucose, lipid, and protein metabolism. This PI3K-branching pathway is termed the “metabolic signal.” PI(, )P2, phosphoinositide 4,5 di-phosphate; PI(, , )P3, phosphoinositide 3,4,5 tri-phosphate; PDK1 phosphoinositide–dependent kinase–1; MEK, MAPK kinase.
Paper: How does blood glucose control with insulin save lives in intensive care?. Greet Van den Berghe. J Clin Invest. 2004 Nov 1;114(9):1187-1195. PMC524243, Figure 1
Pathway figure: Simplified model of insulin signaling
